Reaction: anthranilate (MNXM188) [side 1] = anthranilate (MNXM188) [side 2]
Mass and charge balanced. Transport between compartments.
Compounds:
- anthranilate (MNXM188; chebi:16567), C7H6NO2, charge -1, SMILES NC1=C(C(=O)[O-])C=CC=C1

The same reaction in each source database:
- BiGG: Anthranilate [chloroplast] = Anthranilate [cytosol]
- BiGG: Anthranilate [cytosol] = Anthranilate [extracellular]
- BiGG: Anthranilate [model boundary] = Anthranilate [cytosol]
- BiGG: Anthranilate [model boundary] = Anthranilate [extracellular]
- ModelSEED: Anthranilate [outside] = Anthranilate [inside]
- ModelSEED: Anthranilate [inside] = Anthranilate [outside]
- VMH: anthranilate [extracellular] => anthranilate [cytosol]

Names: Anthranilate transport via diffusion, chloroplast; Transport of anthranilate; Demand for Anthranilate; Exchange of anthranilate; transport of 2-aminobenzoate [extraorganism-cytosol](passive); TRANS-RXN-ANTHRANILATE; transport of 2-aminobenzoate (passive); TR_met132_c_m

Source identifiers: BiGG ANTHt_h, BiGG ANTHte, BiGG DM_anth_c, BiGG EX_anth_e, ModelSEED rxn12383, ModelSEED rxn33626, VMH ANTHte
MetaNetX MNXR95845
